Kinase: Pink1 (PTEN induced putative kinase 1)
Species: Mus musculus
Database: PhosphoSitePlus kinase-substrate dataset
Notation: residue and position, then seven residues on each side, with modifiable residues in lower case

Substrates (6):
- Prkn (parkin RBR E3 ubiquitin protein ligase): S65 NCDLEQQsIVHIVQR in ubiquitin (in vivo, human kinase)
- Ripor2 (RHO family interacting cell polarization regulator 2): S46 NGIIRsQsFAGFSGL in PL48 (in vivo and in vitro, human kinase)
- Ubb (ubiquitin B): S65 DYNIQkEsTLHLVLR in ubiquitin (in vivo)
- UBA52-RPS27A-UBB-UBC: S65 DYNIQkEstLHLVLR in ubiquitin (in vivo and in vitro, human kinase); T66 YNIQkEstLHLVLRL in ubiquitin (in vitro, human kinase); S65 DYNIQkEstLHLVLR in ubiquitin (in vivo and in vitro)
- Hif3a (hypoxia inducible factor 3, alpha subunit): T12 LQRVRsNtELRKEKS (in vivo, human kinase)
- Xbp1 (X-box binding protein 1): S61 RQRLTHLsPEEKALR in bZIP_1 (in vivo); T48 AGSEASGtPQARKRQ (in vivo and in vitro)
